Organism: Escherichia coli K-12
EC: 1.14.-.-

Reactions catalysed
4-Nitrocatechol => 1,2,4-Benzenetriol 
phenylboronic acid => Phenol
Aniline => Pyrocatechol
Nitrobenzene => Pyrocatechol

Enzyme or complex: oxyreductase (predicted 2Fe-2S cluster-containing protein, yeaW, UniProt P0ABR7)